D-Norvaline
KEGG compound C01799
Also called: D-2-Aminovaleric acid; D-2-Aminopentanoic acid

Properties:
  Formula: C5H11NO2
  Exact mass: 117.0790
  Mol weight: 117.15

Comment:
  L-Norvaline

Cross-references:
  CAS: 2013-12-9
  PubChem: 4925
  ChEBI: 28804
  PDB-CCD: EE0[PDBj]
  J-GLOBAL: J9.206A
